Dichlorodiphenyl Dichloroethylene
Cricetulus griseus, Comparative Toxicogenomics Database, MeSH D003633

Interactions in context:
- Dichlorodiphenyl Dichloroethylene binds to and results in decreased activity of AR protein (PMID 18310895)
